Regulon: TPP regulon
Species: Oenococcus oeni PSU-1
Database: RegPrecise 3
Biological process: Thiamine biosynthesis
Effector: Thiamine pyrophosphate
Regulator family: RF00059
Regulog: TPP - Lactobacillaceae
Regulator type: RNA regulatory element
Size: 7 genes in 2 operons
Method: comparative genomics reconstruction; positions are relative to the first gene's start codon

Regulated operons:
- ykoE-ykoD-ykoC. Element: ATACTTCTATCTGGG... at -151 (score 67.3). Genes: ykoE (OEOE_0174): Substrate-specific component YkoE of thiamin-regulated ECF transporter for HydroxyMethylPyrimidine; ykoD (OEOE_0173): Duplicated ATPase component YkoD of energizing module of thiamin-regulated ECF transporter for HydroxyMethylPyrimidine; ykoC (OEOE_0172): Transmembrane component YkoC of energizing module of thiamin-regulated ECF transporter for HydroxyMethylPyrimidine.
- ykoE-OEOE_1490-ykoD-ykoC. Element: ACATCAAAATCTGGG... at -251 (score 65). Genes: ykoE (OEOE_1491): Substrate-specific component YkoE of thiamin-regulated ECF transporter for HydroxyMethylPyrimidine; OEOE_1490: hypothetical protein; ykoD (OEOE_1489): Duplicated ATPase component YkoD of energizing module of thiamin-regulated ECF transporter for HydroxyMethylPyrimidine; ykoC (OEOE_1488): Transmembrane component YkoC of energizing module of thiamin-regulated ECF transporter for HydroxyMethylPyrimidine.
